α-tocopherol degradation

Organisms with evidence: Homo sapiens
Source: MetaCyc

Identifier: PWY-6377
Synonyms: α-tocopherol degradation; vitamin E degradation
Pathway class: Degradation/Utilization/Assimilation - Other
Expected taxonomic range: Vertebrata
Key reactions: alpha-tocopherol omega-hydroxylase

Reaction steps:
1. α-tocopherol + a reduced [NADPH-hemoprotein reductase] + oxygen => 13'-hydroxy-α-tocopherol + an oxidized [NADPH-hemoprotein reductase] + H2O (EC 1.14.14.94; RXN-11003)
   enzyme: α-tocopherol ω-hydroxylase [Homo sapiens], encoded by CYP4F2 (P78329)
2. 13'-hydroxy-α-tocopherol => 5'-α-carboxylmethylbutylhydroxychroman (RXN-11004)
   no enzyme is linked to this step in the database
3. 5'-α-carboxylmethylbutylhydroxychroman => α-carboxyethylhydroxychroman (RXN-11005)
   no enzyme is linked to this step in the database

Genes (1): CYP4F2
